Dexamethasone (part 3 of 41)
Homo sapiens, Comparative Toxicogenomics Database, MeSH D003907

- [INS protein co-treated with Dexamethasone co-treated with 1-Methyl-3-isobutylxanthine co-treated with Indomethacin co-treated with bisphenol A] results in decreased expression of AGO3 mRNA (PMID 28628672)
- [INS protein co-treated with Dexamethasone co-treated with 1-Methyl-3-isobutylxanthine co-treated with Indomethacin co-treated with bisphenol S] results in decreased expression of AGO3 mRNA (PMID 28628672)
- [INS protein co-treated with Dexamethasone co-treated with 1-Methyl-3-isobutylxanthine co-treated with Indomethacin co-treated with bisphenol F] results in increased expression of AGPAT1 mRNA (PMID 28628672)
- [INS protein co-treated with Dexamethasone co-treated with 1-Methyl-3-isobutylxanthine co-treated with Indomethacin co-treated with bisphenol A] results in decreased expression of AGPAT4-IT1 mRNA (PMID 28628672)
- [INS protein co-treated with Dexamethasone co-treated with 1-Methyl-3-isobutylxanthine co-treated with Indomethacin co-treated with bisphenol S] results in decreased expression of AGPAT4-IT1 mRNA (PMID 28628672)
- [INS protein co-treated with Dexamethasone co-treated with 1-Methyl-3-isobutylxanthine co-treated with Indomethacin co-treated with bisphenol F] results in decreased expression of AGPAT9 mRNA (PMID 28628672)
- [INS protein co-treated with Dexamethasone co-treated with 1-Methyl-3-isobutylxanthine co-treated with Indomethacin co-treated with bisphenol F] results in increased expression of AGPS mRNA (PMID 28628672)
- [Dexamethasone co-treated with 8-Bromo Cyclic Adenosine Monophosphate co-treated with 1-Methyl-3-isobutylxanthine] results in increased expression of AGR2 mRNA (PMID 16997883)
- [INS protein co-treated with Dexamethasone co-treated with 1-Methyl-3-isobutylxanthine co-treated with Indomethacin co-treated with bisphenol F] results in decreased expression of AGRN mRNA (PMID 28628672)
- [INS protein co-treated with 1-Methyl-3-isobutylxanthine co-treated with Dexamethasone co-treated with Rosiglitazone co-treated with bisphenol AF] results in increased expression of AGT mRNA (PMID 31596606)
- [INS protein co-treated with 1-Methyl-3-isobutylxanthine co-treated with Dexamethasone co-treated with Rosiglitazone] results in increased expression of AGT mRNA (PMID 31596606)
- [INS protein co-treated with Dexamethasone co-treated with 1-Methyl-3-isobutylxanthine co-treated with Indomethacin co-treated with bisphenol S] results in decreased expression of AGT mRNA (PMID 28628672)
- [INS protein co-treated with Dexamethasone co-treated with 1-Methyl-3-isobutylxanthine co-treated with Indomethacin] results in increased expression of AGT mRNA (PMID 28628672)
- [INS protein co-treated with Dexamethasone co-treated with 1-Methyl-3-isobutylxanthine co-treated with Indomethacin co-treated with bisphenol A] results in increased expression of AGTR1 mRNA (PMID 28628672)
- [INS protein co-treated with Dexamethasone co-treated with 1-Methyl-3-isobutylxanthine co-treated with Indomethacin] results in increased expression of AGTR1 mRNA (PMID 28628672)
- [INS protein co-treated with Dexamethasone co-treated with 1-Methyl-3-isobutylxanthine co-treated with Indomethacin co-treated with bisphenol A] results in increased expression of AHCYL1 mRNA (PMID 28628672)
- [INS protein co-treated with Dexamethasone co-treated with 1-Methyl-3-isobutylxanthine co-treated with Indomethacin co-treated with bisphenol F] results in increased expression of AHCYL1 mRNA (PMID 28628672)
- [INS protein co-treated with Dexamethasone co-treated with 1-Methyl-3-isobutylxanthine co-treated with Indomethacin co-treated with bisphenol A] results in decreased expression of AHNAK mRNA (PMID 28628672)
- [INS protein co-treated with Dexamethasone co-treated with 1-Methyl-3-isobutylxanthine co-treated with Indomethacin co-treated with bisphenol F] results in decreased expression of AHNAK mRNA (PMID 28628672)
- [INS protein co-treated with Dexamethasone co-treated with 1-Methyl-3-isobutylxanthine co-treated with Indomethacin co-treated with bisphenol S] results in decreased expression of AHNAK mRNA (PMID 28628672)
- [INS protein co-treated with Dexamethasone co-treated with 1-Methyl-3-isobutylxanthine co-treated with Indomethacin co-treated with bisphenol A] results in decreased expression of AHNAK2 mRNA (PMID 28628672)
- [INS protein co-treated with Dexamethasone co-treated with 1-Methyl-3-isobutylxanthine co-treated with Indomethacin co-treated with bisphenol F] results in decreased expression of AHNAK2 mRNA (PMID 28628672)
- [INS protein co-treated with Dexamethasone co-treated with 1-Methyl-3-isobutylxanthine co-treated with Indomethacin co-treated with bisphenol S] results in decreased expression of AHNAK2 mRNA (PMID 28628672)
- [2-methyl-2H-pyrazole-3-carboxylic acid (2-methyl-4-o-tolylazophenyl)amide co-treated with Dexamethasone] affects the localization of AHR protein (PMID 35405071)
- Dexamethasone inhibits the reaction [AHR protein results in increased expression of CYP1A1] (PMID 24091107)
- Dexamethasone inhibits the reaction [Benzo(a)pyrene results in increased expression of AHR mRNA] (PMID 19463884)
- Dexamethasone inhibits the reaction [Tetrachlorodibenzodioxin results in decreased expression of AHR protein] (PMID 17552871, 19356061)
- Dexamethasone inhibits the reaction [Tetrachlorodibenzodioxin results in increased expression of AHR mRNA] (PMID 19356061)
- Dexamethasone promotes the reaction [IL1B protein affects the localization of AHR protein] (PMID 35405071)
- Mifepristone inhibits the reaction [Dexamethasone results in decreased expression of AHR mRNA] (PMID 19022236)
- Mifepristone inhibits the reaction [Dexamethasone results in decreased expression of AHR protein] (PMID 19022236)
- [INS protein co-treated with Dexamethasone co-treated with 1-Methyl-3-isobutylxanthine co-treated with Indomethacin co-treated with bisphenol F] results in decreased expression of AHSA2 mRNA (PMID 28628672)
- AHSG gene polymorphism results in increased susceptibility to Dexamethasone (PMID 20400291)
- [INS protein co-treated with Dexamethasone co-treated with 1-Methyl-3-isobutylxanthine co-treated with Indomethacin co-treated with bisphenol A] results in increased expression of AIDA mRNA (PMID 28628672)
- [INS protein co-treated with Dexamethasone co-treated with 1-Methyl-3-isobutylxanthine co-treated with Indomethacin co-treated with bisphenol F] results in decreased expression of AIDA mRNA (PMID 28628672)
- [INS protein co-treated with Dexamethasone co-treated with 1-Methyl-3-isobutylxanthine co-treated with Indomethacin co-treated with bisphenol S] results in increased expression of AIG1 mRNA (PMID 28628672)
- [INS protein co-treated with Dexamethasone co-treated with 1-Methyl-3-isobutylxanthine co-treated with Indomethacin co-treated with bisphenol F] results in increased expression of AIP mRNA (PMID 28628672)
- [INS protein co-treated with Dexamethasone co-treated with 1-Methyl-3-isobutylxanthine co-treated with Indomethacin co-treated with bisphenol S] results in decreased expression of AK1 mRNA (PMID 28628672)
- [INS protein co-treated with Dexamethasone co-treated with 1-Methyl-3-isobutylxanthine co-treated with Indomethacin co-treated with bisphenol F] results in decreased expression of AK3 mRNA (PMID 28628672)
- [INS protein co-treated with Dexamethasone co-treated with 1-Methyl-3-isobutylxanthine co-treated with Indomethacin co-treated with bisphenol S] results in decreased expression of AK3 mRNA (PMID 28628672)
- [INS protein co-treated with Dexamethasone co-treated with 1-Methyl-3-isobutylxanthine co-treated with Indomethacin co-treated with bisphenol F] results in increased expression of AK4 mRNA (PMID 28628672)
- [INS protein co-treated with Dexamethasone co-treated with 1-Methyl-3-isobutylxanthine co-treated with Indomethacin co-treated with bisphenol F] results in decreased expression of AKAP10 mRNA (PMID 28628672)
- [INS protein co-treated with Dexamethasone co-treated with 1-Methyl-3-isobutylxanthine co-treated with Indomethacin co-treated with bisphenol A] results in decreased expression of AKAP12 mRNA (PMID 28628672)
- [INS protein co-treated with Dexamethasone co-treated with 1-Methyl-3-isobutylxanthine co-treated with Indomethacin co-treated with bisphenol F] results in decreased expression of AKAP12 mRNA (PMID 28628672)
- [INS protein co-treated with Dexamethasone co-treated with 1-Methyl-3-isobutylxanthine co-treated with Indomethacin co-treated with bisphenol S] results in decreased expression of AKAP12 mRNA (PMID 28628672)
- [Dexamethasone co-treated with 8-Bromo Cyclic Adenosine Monophosphate co-treated with 1-Methyl-3-isobutylxanthine] results in increased expression of AKAP7 mRNA (PMID 16997883)
- [INS protein co-treated with Dexamethasone co-treated with 1-Methyl-3-isobutylxanthine co-treated with Indomethacin co-treated with bisphenol F] results in increased expression of AKIRIN1 mRNA (PMID 28628672)
- [INS protein co-treated with Dexamethasone co-treated with 1-Methyl-3-isobutylxanthine co-treated with Indomethacin co-treated with bisphenol F] results in decreased expression of AKR1A1 mRNA (PMID 28628672)
- [INS protein co-treated with Dexamethasone co-treated with 1-Methyl-3-isobutylxanthine co-treated with Indomethacin co-treated with bisphenol S] results in decreased expression of AKR1B1 mRNA (PMID 28628672)
- [INS protein co-treated with Dexamethasone co-treated with 1-Methyl-3-isobutylxanthine co-treated with Indomethacin co-treated with bisphenol S] results in decreased expression of AKR1C1 mRNA (PMID 28628672)
- [INS protein co-treated with Dexamethasone co-treated with 1-Methyl-3-isobutylxanthine co-treated with Indomethacin] results in increased expression of AKR1C1 mRNA (PMID 28628672)
- [INS protein co-treated with Dexamethasone co-treated with 1-Methyl-3-isobutylxanthine co-treated with Indomethacin] results in increased expression of AKR1C3 mRNA (PMID 28628672)
- [Dexamethasone co-treated with ascorbate-2-phosphate co-treated with beta-glycerophosphoric acid] results in increased phosphorylation of AKT1 protein (PMID 23111315)
- dorsomorphin inhibits the reaction [[Dexamethasone co-treated with ascorbate-2-phosphate co-treated with beta-glycerophosphoric acid] results in increased phosphorylation of AKT1 protein] (PMID 23111315)
- [INS protein co-treated with Dexamethasone co-treated with 1-Methyl-3-isobutylxanthine co-treated with Indomethacin co-treated with bisphenol A] results in decreased expression of ALAS1 mRNA (PMID 28628672)
- Dexamethasone inhibits the reaction [[Toluene 2,4-Diisocyanate binds to ALB protein] which results in increased expression of CCL5 protein] (PMID 16908450)
- Dexamethasone inhibits the reaction [[Toluene 2,4-Diisocyanate binds to ALB protein] which results in increased expression of CSF2 protein] (PMID 16908450)
- Dexamethasone inhibits the reaction [[Toluene 2,4-Diisocyanate binds to ALB protein] which results in increased expression of CXCL8 protein] (PMID 14676436, 16908450)
- [INS protein co-treated with Dexamethasone co-treated with 1-Methyl-3-isobutylxanthine co-treated with Indomethacin co-treated with bisphenol S] results in decreased expression of ALDH16A1 mRNA (PMID 28628672)
- [INS protein co-treated with Dexamethasone co-treated with 1-Methyl-3-isobutylxanthine co-treated with Indomethacin co-treated with bisphenol A] results in increased expression of ALDH1A3 mRNA (PMID 28628672)
- [INS protein co-treated with Dexamethasone co-treated with 1-Methyl-3-isobutylxanthine co-treated with Indomethacin co-treated with bisphenol F] results in increased expression of ALDH1A3 mRNA (PMID 28628672)
- [INS protein co-treated with Dexamethasone co-treated with 1-Methyl-3-isobutylxanthine co-treated with Indomethacin] results in increased expression of ALDH1L1 mRNA (PMID 28628672)
- [INS protein co-treated with Dexamethasone co-treated with 1-Methyl-3-isobutylxanthine co-treated with Indomethacin co-treated with bisphenol A] results in increased expression of ALDH4A1 mRNA (PMID 28628672)
- [INS protein co-treated with Dexamethasone co-treated with 1-Methyl-3-isobutylxanthine co-treated with Indomethacin co-treated with bisphenol F] results in increased expression of ALDH4A1 mRNA (PMID 28628672)
- [INS protein co-treated with Dexamethasone co-treated with 1-Methyl-3-isobutylxanthine co-treated with Indomethacin co-treated with bisphenol S] results in increased expression of ALDH4A1 mRNA (PMID 28628672)
- [INS protein co-treated with Dexamethasone co-treated with 1-Methyl-3-isobutylxanthine co-treated with Indomethacin co-treated with bisphenol A] results in decreased expression of ALDOA mRNA (PMID 28628672)
- [INS protein co-treated with Dexamethasone co-treated with 1-Methyl-3-isobutylxanthine co-treated with Indomethacin co-treated with bisphenol S] results in increased expression of ALDOC mRNA (PMID 28628672)
- [INS protein co-treated with Dexamethasone co-treated with 1-Methyl-3-isobutylxanthine co-treated with Indomethacin co-treated with bisphenol S] results in increased expression of ALG14 mRNA (PMID 28628672)
- [INS protein co-treated with Dexamethasone co-treated with 1-Methyl-3-isobutylxanthine co-treated with Indomethacin co-treated with bisphenol F] results in decreased expression of ALG3 mRNA (PMID 28628672)
- [INS protein co-treated with Dexamethasone co-treated with 1-Methyl-3-isobutylxanthine co-treated with Indomethacin co-treated with bisphenol A] results in increased expression of ALOX12B mRNA (PMID 28628672)
- [INS protein co-treated with Dexamethasone co-treated with 1-Methyl-3-isobutylxanthine co-treated with Indomethacin co-treated with bisphenol A] results in decreased expression of ALPK1 mRNA (PMID 28628672)
- [INS protein co-treated with Dexamethasone co-treated with 1-Methyl-3-isobutylxanthine co-treated with Indomethacin co-treated with bisphenol F] results in decreased expression of ALPK1 mRNA (PMID 28628672)
- [INS protein co-treated with Dexamethasone co-treated with 1-Methyl-3-isobutylxanthine co-treated with Indomethacin co-treated with bisphenol S] results in decreased expression of ALPK1 mRNA (PMID 28628672)
- [Ascorbic Acid co-treated with beta-glycerophosphoric acid co-treated with Dexamethasone] results in increased expression of ALPL mRNA (PMID 26424790)
- cordycepin inhibits the reaction [pyrrolidine dithiocarbamic acid inhibits the reaction [[Dexamethasone co-treated with ascorbate-2-phosphate co-treated with beta-glycerophosphoric acid] results in increased activity of ALPL protein]] (PMID 34575692)
- [Dexamethasone co-treated with ascorbate-2-phosphate co-treated with beta-glycerophosphoric acid] results in increased activity of ALPL protein (PMID 34575692)
- EZH2 protein inhibits the reaction [[Ascorbic Acid co-treated with beta-glycerophosphoric acid co-treated with Dexamethasone] results in increased expression of ALPL mRNA] (PMID 26424790)
- [INS protein co-treated with Dexamethasone co-treated with 1-Methyl-3-isobutylxanthine co-treated with Indomethacin co-treated with bisphenol S] results in increased expression of ALPL mRNA (PMID 28628672)
- pyrrolidine dithiocarbamic acid inhibits the reaction [[Dexamethasone co-treated with ascorbate-2-phosphate co-treated with beta-glycerophosphoric acid] results in increased activity of ALPL protein] (PMID 34575692)
- [INS protein co-treated with Dexamethasone co-treated with 1-Methyl-3-isobutylxanthine co-treated with Indomethacin co-treated with bisphenol S] results in decreased expression of ALS2CL mRNA (PMID 28628672)
- [INS protein co-treated with Dexamethasone co-treated with 1-Methyl-3-isobutylxanthine co-treated with Indomethacin co-treated with bisphenol F] results in increased expression of ALYREF mRNA (PMID 28628672)
- [INS protein co-treated with Dexamethasone co-treated with 1-Methyl-3-isobutylxanthine co-treated with Indomethacin co-treated with bisphenol S] results in increased expression of ALYREF mRNA (PMID 28628672)
- [INS protein co-treated with Dexamethasone co-treated with 1-Methyl-3-isobutylxanthine co-treated with Indomethacin] results in decreased expression of AMIGO2 mRNA (PMID 28628672)
- [INS protein co-treated with Dexamethasone co-treated with 1-Methyl-3-isobutylxanthine co-treated with Indomethacin co-treated with bisphenol A] results in increased expression of AMIGO3 mRNA (PMID 28628672)
- [INS protein co-treated with Dexamethasone co-treated with 1-Methyl-3-isobutylxanthine co-treated with Indomethacin co-treated with bisphenol F] results in increased expression of AMIGO3 mRNA (PMID 28628672)
- [INS protein co-treated with Dexamethasone co-treated with 1-Methyl-3-isobutylxanthine co-treated with Indomethacin co-treated with bisphenol A] results in increased expression of AMOTL2 mRNA (PMID 28628672)
- [INS protein co-treated with Dexamethasone co-treated with 1-Methyl-3-isobutylxanthine co-treated with Indomethacin co-treated with bisphenol F] results in decreased expression of AMPD2 mRNA (PMID 28628672)
- [INS protein co-treated with Dexamethasone co-treated with 1-Methyl-3-isobutylxanthine co-treated with Indomethacin co-treated with bisphenol A] results in decreased expression of AMPH mRNA (PMID 28628672)
- [INS protein co-treated with Dexamethasone co-treated with 1-Methyl-3-isobutylxanthine co-treated with Indomethacin co-treated with bisphenol F] results in decreased expression of AMT mRNA (PMID 28628672)
- [INS protein co-treated with Dexamethasone co-treated with 1-Methyl-3-isobutylxanthine co-treated with Indomethacin co-treated with bisphenol A] results in decreased expression of AMY1C mRNA (PMID 28628672)
- [INS protein co-treated with Dexamethasone co-treated with 1-Methyl-3-isobutylxanthine co-treated with Indomethacin co-treated with bisphenol S] results in decreased expression of AMY1C mRNA (PMID 28628672)
- [INS protein co-treated with Dexamethasone co-treated with 1-Methyl-3-isobutylxanthine co-treated with Indomethacin co-treated with bisphenol F] affects the expression of ANAPC1 mRNA (PMID 28628672)
- [INS protein co-treated with Dexamethasone co-treated with 1-Methyl-3-isobutylxanthine co-treated with Indomethacin co-treated with bisphenol A] results in increased expression of ANAPC10 mRNA (PMID 28628672)
- [Dexamethasone co-treated with 8-Bromo Cyclic Adenosine Monophosphate co-treated with 1-Methyl-3-isobutylxanthine] results in increased expression of ANGPT1 mRNA (PMID 16997883)
- [INS protein co-treated with Dexamethasone co-treated with 1-Methyl-3-isobutylxanthine co-treated with Indomethacin] results in increased expression of ANGPT1 mRNA (PMID 28628672)
- [INS protein co-treated with Dexamethasone co-treated with 1-Methyl-3-isobutylxanthine co-treated with Indomethacin co-treated with bisphenol A] results in increased expression of ANGPTL1 mRNA (PMID 28628672)
- [INS protein co-treated with Dexamethasone co-treated with 1-Methyl-3-isobutylxanthine co-treated with Indomethacin co-treated with bisphenol A] results in decreased expression of ANKFY1 mRNA (PMID 28628672)
- [INS protein co-treated with Dexamethasone co-treated with 1-Methyl-3-isobutylxanthine co-treated with Indomethacin co-treated with bisphenol S] results in decreased expression of ANKFY1 mRNA (PMID 28628672)
- [INS protein co-treated with Dexamethasone co-treated with 1-Methyl-3-isobutylxanthine co-treated with Indomethacin co-treated with bisphenol F] results in decreased expression of ANKMY2 mRNA (PMID 28628672)
- [INS protein co-treated with Dexamethasone co-treated with 1-Methyl-3-isobutylxanthine co-treated with Indomethacin co-treated with bisphenol A] results in decreased expression of ANKRD11 mRNA (PMID 28628672)
- [INS protein co-treated with Dexamethasone co-treated with 1-Methyl-3-isobutylxanthine co-treated with Indomethacin co-treated with bisphenol F] results in decreased expression of ANKRD11 mRNA (PMID 28628672)
- [INS protein co-treated with Dexamethasone co-treated with 1-Methyl-3-isobutylxanthine co-treated with Indomethacin co-treated with bisphenol S] results in decreased expression of ANKRD11 mRNA (PMID 28628672)
- [INS protein co-treated with Dexamethasone co-treated with 1-Methyl-3-isobutylxanthine co-treated with Indomethacin co-treated with bisphenol A] results in decreased expression of ANKRD12 mRNA (PMID 28628672)
- [INS protein co-treated with Dexamethasone co-treated with 1-Methyl-3-isobutylxanthine co-treated with Indomethacin co-treated with bisphenol F] results in decreased expression of ANKRD12 mRNA (PMID 28628672)
- [INS protein co-treated with Dexamethasone co-treated with 1-Methyl-3-isobutylxanthine co-treated with Indomethacin co-treated with bisphenol S] results in decreased expression of ANKRD12 mRNA (PMID 28628672)
- [INS protein co-treated with Dexamethasone co-treated with 1-Methyl-3-isobutylxanthine co-treated with Indomethacin co-treated with bisphenol A] results in increased expression of ANKRD13A mRNA (PMID 28628672)
- [INS protein co-treated with Dexamethasone co-treated with 1-Methyl-3-isobutylxanthine co-treated with Indomethacin co-treated with bisphenol F] results in increased expression of ANKRD13A mRNA (PMID 28628672)
- [INS protein co-treated with Dexamethasone co-treated with 1-Methyl-3-isobutylxanthine co-treated with Indomethacin co-treated with bisphenol S] results in decreased expression of ANKRD13A mRNA (PMID 28628672)
- [INS protein co-treated with Dexamethasone co-treated with 1-Methyl-3-isobutylxanthine co-treated with Indomethacin co-treated with bisphenol S] results in increased expression of ANKRD13B mRNA (PMID 28628672)
- [INS protein co-treated with Dexamethasone co-treated with 1-Methyl-3-isobutylxanthine co-treated with Indomethacin co-treated with bisphenol F] results in increased expression of ANKRD24 mRNA (PMID 28628672)
- [INS protein co-treated with Dexamethasone co-treated with 1-Methyl-3-isobutylxanthine co-treated with Indomethacin co-treated with bisphenol F] results in increased expression of ANKRD36B mRNA (PMID 28628672)
- [INS protein co-treated with Dexamethasone co-treated with 1-Methyl-3-isobutylxanthine co-treated with Indomethacin co-treated with bisphenol S] results in increased expression of ANKRD36B mRNA (PMID 28628672)
- [INS protein co-treated with Dexamethasone co-treated with 1-Methyl-3-isobutylxanthine co-treated with Indomethacin co-treated with bisphenol A] results in increased expression of ANKRD36BP1 mRNA (PMID 28628672)
- [INS protein co-treated with Dexamethasone co-treated with 1-Methyl-3-isobutylxanthine co-treated with Indomethacin co-treated with bisphenol A] results in decreased expression of ANKRD36BP2 mRNA (PMID 28628672)
- [INS protein co-treated with Dexamethasone co-treated with 1-Methyl-3-isobutylxanthine co-treated with Indomethacin co-treated with bisphenol S] results in decreased expression of ANKRD36BP2 mRNA (PMID 28628672)
- [INS protein co-treated with Dexamethasone co-treated with 1-Methyl-3-isobutylxanthine co-treated with Indomethacin co-treated with bisphenol A] results in decreased expression of ANKRD36C mRNA (PMID 28628672)
- [INS protein co-treated with Dexamethasone co-treated with 1-Methyl-3-isobutylxanthine co-treated with Indomethacin co-treated with bisphenol F] results in decreased expression of ANKRD36C mRNA (PMID 28628672)
- [INS protein co-treated with Dexamethasone co-treated with 1-Methyl-3-isobutylxanthine co-treated with Indomethacin co-treated with bisphenol S] results in decreased expression of ANKRD36C mRNA (PMID 28628672)
- [INS protein co-treated with Dexamethasone co-treated with 1-Methyl-3-isobutylxanthine co-treated with Indomethacin] results in decreased expression of ANKRD37 mRNA (PMID 28628672)
- [INS protein co-treated with Dexamethasone co-treated with 1-Methyl-3-isobutylxanthine co-treated with Indomethacin co-treated with bisphenol A] results in increased expression of ANKRD49 mRNA (PMID 28628672)
- [INS protein co-treated with Dexamethasone co-treated with 1-Methyl-3-isobutylxanthine co-treated with Indomethacin co-treated with bisphenol S] results in increased expression of ANKRD53 mRNA (PMID 28628672)
- [INS protein co-treated with Dexamethasone co-treated with 1-Methyl-3-isobutylxanthine co-treated with Indomethacin co-treated with bisphenol S] results in decreased expression of ANKS1A mRNA (PMID 28628672)
- [INS protein co-treated with Dexamethasone co-treated with 1-Methyl-3-isobutylxanthine co-treated with Indomethacin co-treated with bisphenol F] results in decreased expression of ANKZF1 mRNA (PMID 28628672)
- [INS protein co-treated with Dexamethasone co-treated with 1-Methyl-3-isobutylxanthine co-treated with Indomethacin co-treated with bisphenol A] results in decreased expression of ANP32A-IT1 mRNA (PMID 28628672)
- [INS protein co-treated with Dexamethasone co-treated with 1-Methyl-3-isobutylxanthine co-treated with Indomethacin co-treated with bisphenol F] results in decreased expression of ANP32A-IT1 mRNA (PMID 28628672)
- [INS protein co-treated with Dexamethasone co-treated with 1-Methyl-3-isobutylxanthine co-treated with Indomethacin co-treated with bisphenol S] results in decreased expression of ANP32A-IT1 mRNA (PMID 28628672)
- [INS protein co-treated with Dexamethasone co-treated with 1-Methyl-3-isobutylxanthine co-treated with Indomethacin co-treated with bisphenol A] results in decreased expression of ANP32BP1 mRNA (PMID 28628672)
- [INS protein co-treated with Dexamethasone co-treated with 1-Methyl-3-isobutylxanthine co-treated with Indomethacin co-treated with bisphenol F] results in decreased expression of ANP32BP1 mRNA (PMID 28628672)
- [INS protein co-treated with Dexamethasone co-treated with 1-Methyl-3-isobutylxanthine co-treated with Indomethacin co-treated with bisphenol A] results in increased expression of ANTXR2 mRNA (PMID 28628672)
- [INS protein co-treated with Dexamethasone co-treated with 1-Methyl-3-isobutylxanthine co-treated with Indomethacin co-treated with bisphenol F] results in increased expression of ANTXR2 mRNA (PMID 28628672)
- 4-amino-5-(4-methylphenyl)-7-(tert-butyl)pyrazolo(3,4-d)pyrimidine inhibits the reaction [Dexamethasone results in increased phosphorylation of ANXA1 protein] (PMID 10807665)
- ANXA1 protein inhibits the reaction [Dexamethasone results in decreased susceptibility to CXCL8 protein] (PMID 7522859)
- Dexamethasone promotes the reaction [EGFR protein binds to ANXA1 protein modified form] (PMID 10807665)
- Mifepristone inhibits the reaction [Dexamethasone promotes the reaction [EGFR protein binds to ANXA1 protein modified form]] (PMID 10807665)
- Mifepristone inhibits the reaction [Dexamethasone results in increased localization of ANXA1 protein modified form] (PMID 10807665)
- Mifepristone inhibits the reaction [Dexamethasone results in increased phosphorylation of and results in increased expression of ANXA1 protein] (PMID 10807665)
- [INS protein co-treated with Dexamethasone co-treated with 1-Methyl-3-isobutylxanthine co-treated with Indomethacin co-treated with bisphenol A] results in decreased expression of ANXA10 mRNA (PMID 28628672)
- [INS protein co-treated with Dexamethasone co-treated with 1-Methyl-3-isobutylxanthine co-treated with Indomethacin co-treated with bisphenol F] results in decreased expression of ANXA10 mRNA (PMID 28628672)
- [INS protein co-treated with Dexamethasone co-treated with 1-Methyl-3-isobutylxanthine co-treated with Indomethacin] results in decreased expression of ANXA10 mRNA (PMID 28628672)
- [INS protein co-treated with Dexamethasone co-treated with 1-Methyl-3-isobutylxanthine co-treated with Indomethacin co-treated with bisphenol F] results in decreased expression of ANXA11 mRNA (PMID 28628672)
- [INS protein co-treated with Dexamethasone co-treated with 1-Methyl-3-isobutylxanthine co-treated with Indomethacin co-treated with bisphenol A] results in decreased expression of ANXA2P3 mRNA (PMID 28628672)
- [INS protein co-treated with Dexamethasone co-treated with 1-Methyl-3-isobutylxanthine co-treated with Indomethacin co-treated with bisphenol F] results in decreased expression of ANXA2P3 mRNA (PMID 28628672)
- [INS protein co-treated with Dexamethasone co-treated with 1-Methyl-3-isobutylxanthine co-treated with Indomethacin co-treated with bisphenol A] results in increased expression of ANXA3 mRNA (PMID 28628672)
- [INS protein co-treated with Dexamethasone co-treated with 1-Methyl-3-isobutylxanthine co-treated with Indomethacin co-treated with bisphenol S] results in increased expression of ANXA3 mRNA (PMID 28628672)
- [INS protein co-treated with Dexamethasone co-treated with 1-Methyl-3-isobutylxanthine co-treated with Indomethacin co-treated with bisphenol A] results in increased expression of ANXA6 mRNA (PMID 28628672)
- [Dexamethasone co-treated with 8-Bromo Cyclic Adenosine Monophosphate co-treated with 1-Methyl-3-isobutylxanthine] results in decreased expression of ANXA8 mRNA (PMID 16997883)
- [INS protein co-treated with Dexamethasone co-treated with 1-Methyl-3-isobutylxanthine co-treated with Indomethacin] results in increased expression of AOC3 mRNA (PMID 28628672)
- [INS protein co-treated with Dexamethasone co-treated with 1-Methyl-3-isobutylxanthine co-treated with Indomethacin] results in increased expression of AOX1 mRNA (PMID 28628672)
- [INS protein co-treated with Dexamethasone co-treated with 1-Methyl-3-isobutylxanthine co-treated with Indomethacin co-treated with bisphenol F] results in decreased expression of AP1B1 mRNA (PMID 28628672)
- [INS protein co-treated with Dexamethasone co-treated with 1-Methyl-3-isobutylxanthine co-treated with Indomethacin co-treated with bisphenol F] results in increased expression of AP1G1 mRNA (PMID 28628672)
- [INS protein co-treated with Dexamethasone co-treated with 1-Methyl-3-isobutylxanthine co-treated with Indomethacin co-treated with bisphenol A] results in increased expression of AP1S2 mRNA (PMID 28628672)
- [INS protein co-treated with Dexamethasone co-treated with 1-Methyl-3-isobutylxanthine co-treated with Indomethacin co-treated with bisphenol S] results in increased expression of AP1S2 mRNA (PMID 28628672)
